Pathway figure: Role of SOCS proteins in the regulation of the signaling pathways induced by recognition of gram positive bacteria
Paper: SOCS Proteins as Regulators of Inflammatory Responses Induced by Bacterial Infections: A Review. Skyla A. Duncan, et al. Front Microbiol. 2017;8:2431. PMC5733031, Figure 2
Candidate Homo sapiens genes, from OCR of the figure and alias matching: LTA, TLR1, TLR2, MAL, SOCS1, IRAK4, MYD88, SOCS3

Caption: Role of SOCS proteins in the regulation of the signaling pathways induced by recognition of gram positive bacteria. Recognition of gram positive bacteria through their lipopeptide by TLR1 or/and 2. MyD88 and Toll/interleukin-1 (IL-1)-receptor (TIR)-domain mediates the activation of TLR2 by gram-positive bacteria, leading to the activation of the NF-κB pathway; MAPK signaling pathway via JNK, ERK-1, and p38 kinase activation; and pro-inflammatory caspase-1 (Schroder et al., ; Draing et al., ). The SOCS protein responsible for regulation of TLR signaling is highlighted in red.
